MNXR178339: RXN-9323.c

Reaction: 5,8-dihydroxypsoralen (MNXM487537) = 8-hydroxyfuranocoumarin (MNXM489600)
Not balanced or not checked.

The same reaction in each source database:
- ModelSEED rxn28478 (RXN-9323.c): 8-hydroxyfuranocoumarin = 5,8-dihydroxypsoralen
